Organism: Mus musculus
Assembly: Heterodimer

Components:
1. Msh2 (DNA mismatch repair protein Msh2, UniProt P43247), 1 copy
2. Msh6 (DNA mismatch repair protein Msh6, UniProt P54276), 1 copy

Evidence: biological system reconstruction evidence based on orthology evidence used in manual assertion (ECO:0005544)

Complex: DNA mismatch repair MutSalpha complex
Complex Portal accession: CPX-81
Also called: DNA lesion recognition complex MutSalpha; MutS heterodimer

Mismatch repair complex, involved in the recognition and repair of base-base and small insertion/deletion mismatches that appear as a consequence of DNA polymerase errors during DNA synthesis. MutSalpha recognises single base mismatches and 1- or 2- nucleotide insertion or deletion mis-pairs.

Properties: The N-terminal domains of both subunits bind DNA. Binding to normal DNA induces conformational changes in the DNA-binding domains and ATP hydrolysis, but the protein-DNA association is not stable. Binding to a mismatched DNA which can bend, leads to stable association of MSH2 with DNA and and inhibition of its ATP activity. ATP-bound MSH2-MSH6 sliding clamps form and are constrained within the heteroduplex region of the D-loop recombination initiation intermediate. When MSH6 is bound to mismatched DNA and MSH2 to ATP, the complex can recruit MutLalpha and initiate the repair process.

Gene Ontology: DNA-dependent ATPase activity (GO:0008094); magnesium ion binding (GO:0000287); mismatched DNA binding (GO:0030983); ATP binding (GO:0005524); MutSalpha complex (GO:0032301)